Organism: Leuconostoc mesenteroides subsp. mesenteroides (strain ATCC 8293 / DSM 20343 / BCRC 11652 / CCM 1803 / JCM 6124 / NCDO 523 / NBRC 100496 / NCIMB 8023 / NCTC 12954 / NRRL B-1118 / 37Y)

Sub-pathway: L-isoleucine from 2-oxobutanoate
Step 2 of 4: Ketol-acid reductoisomerase (NADP(+)), gene ilvC (LEUM_1957), UniProt Q03UU4, EC 1.1.1.86
  (2R)-2,3-dihydroxy-3-methylbutanoate + NADP(+) = (2S)-2-acetolactate + NADPH + H(+) [RHEA:22068]
  (2R,3R)-2,3-dihydroxy-3-methylpentanoate + NADP(+) = (S)-2-ethyl-2-hydroxy-3-oxobutanoate + NADPH + H(+) [RHEA:13493]
  Cofactors: Mg(2+)
  Evidence for the pathway: by sequence model
Step 3 of 4: Dihydroxy-acid dehydratase, gene ilvD (LEUM_2040), UniProt Q03UL2, EC 4.2.1.9
  (2R)-2,3-dihydroxy-3-methylbutanoate => 3-methyl-2-oxobutanoate + H2O [RHEA:24809]
  (2R,3R)-2,3-dihydroxy-3-methylpentanoate => (S)-3-methyl-2-oxopentanoate + H2O [RHEA:27694]
  Cofactors: [2Fe-2S] cluster, Mg(2+)
  Evidence for the pathway: by sequence model

Pathway: L-isoleucine biosynthesis (amino-acid biosynthesis) in Leuconostoc mesenteroides subsp. mesenteroides (strain ATCC 8293 / DSM 20343 / BCRC 11652 / CCM 1803 / JCM 6124 / NCDO 523 / NBRC 100496 / NCIMB 8023 / NCTC 12954 / NRRL B-1118 / 37Y).
